3,4-dihydroxybenzoate biosynthesis in Neurospora crassa (strain ATCC 24698 / 74-OR23-1A / CBS 708.71 / DSM 1257 / FGSC 987)

Class: Aromatic compound metabolism

Sub-pathway: 3-dehydroquinate from D-quinate (NAD(+) route)
Step 1 of 1: Quinate dehydrogenase, gene qa-3, UniProt P11635, EC 1.1.1.24
  L-quinate + NAD(+) => 3-dehydroquinate + NADH + H(+) [RHEA:22364] PMID:151647

Sub-pathway: 3,4-dihydroxybenzoate from 3-dehydroquinate
Step 1 of 2: Catabolic 3-dehydroquinase, gene qa-2, UniProt P05195, EC 4.2.1.10
  3-dehydroquinate => 3-dehydroshikimate + H2O [RHEA:21096] PMID:126226, PMID:8257437
  Evidence for the pathway: experimental (PMID:126226)
Step 2 of 2: 3-dehydroshikimate dehydratase, gene qa-4, UniProt P07046, EC 4.2.1.118
  3-dehydroshikimate => 3,4-dihydroxybenzoate + H2O [RHEA:24848] PMID:149131
  Regulation: Divalent cations such as Mg(2+), but also MO(2+), Mn(2+), Ba(2+), and Co(2+) activate the enzyme, whereas monovalent cations as K(+), Na(+), and NH4(+) decrease its activity slightly.
  Function: 3-dehydroshikimate dehydratase; part of the qa gene cluster that mediates the catabolism of quinic acid (QA) and as such, allows the use of QA as a sole carbon source (PubMed:2525625, PubMed:6458044). Catalyzes the third reaction in the inducible quinic acid catabolic pathway by converting dehydroshikimate to protocatechuate (PubMed:149131). The qa cluster encodes 3 inducible enymes (qa-2, qa-3 and qa-4) catalyzing the first three reactions in the catabolism of quinic acid to protocatechuic acid (also known as 3,4-Dihydroxybenzoic acid) (Probable).
  Evidence for the pathway: experimental (PMID:149131)
